Butirosin and neomycin biosynthesis

ModelSEED model template for microbial. Each reaction is followed by the functional roles that bring it into a model.

alpha-D-Glucose 6-phosphate => Phosphate + 2-Deoxyinosose (rxn15771; gapfilling)
beta-D-Glucose 6-phosphate => Phosphate + 2-Deoxyinosose (rxn15772; gapfilling)
UDP-N-acetylglucosamine + 2-Deoxystreptamine <=> UDP + H+ + 2'-N-Acetylparomamine (rxn15848; conditional)
H2O + 2'-N-Acetylparomamine <=> Acetate + H+ + Paromamine (rxn15849; conditional)
O2 + H+ + Paromamine => H2O2 + 6'-Dehydro-6'-oxoparomamine (rxn15850; gapfilling)
L-Glutamine + 6'-Dehydro-6'-oxoparomamine <=> 2-Oxoglutaramate + Neamine (rxn15851; conditional)
PRPP + Neamine => PPi + 5''-Phosphoribostamycin (rxn15852; conditional)
H2O + 5''-Phosphoribostamycin <=> Phosphate + Vistamycin (rxn15853; conditional)
UDP-N-acetylglucosamine + Vistamycin <=> UDP + H+ + 2'''-N-Acetyl-6'''-deamino-6'''-hydroxyneomycin C (rxn15854; conditional)
H2O + 2'''-N-Acetyl-6'''-deamino-6'''-hydroxyneomycin C <=> Acetate + H+ + 6'''-Deamino-6'''-hydroxyneomycin C (rxn15855; conditional)
O2 + H+ + 6'''-Deamino-6'''-hydroxyneomycin C => H2O2 + 6'''-Deamino-6'''-dehydro-6'''-oxoneomycin C (rxn15856; gapfilling)
L-Glutamine + 6'''-Deamino-6'''-dehydro-6'''-oxoneomycin C <=> 2-Oxoglutaramate + Neomycin C (rxn15857; conditional)
Neomycin C <=> Neomycin B (rxn15858; gapfilling)
O2 + FMNH2 + gamma-L-Glutamyl-4-aminobutyryl-ACP => H2O + FMN + gamma-L-Glutamyl-4-amino-2-hydroxybutyryl-ACP (rxn15862; conditional)
Vistamycin + gamma-L-Glutamyl-4-amino-2-hydroxybutyryl-ACP => 4 H+ + ACP + gamma-L-Glutamyl-butirosin B (rxn15863; conditional)
gamma-L-Glutamyl-butirosin B <=> 5-Oxoproline + Butirosin B (rxn15864; conditional)
Butirosin B <=> Butirosin A (rxn15865; gapfilling)
UDP-glucose + 2-Deoxystreptamine <=> UDP + H+ + 2'-deamino-2'-hydroxyparomamine (rxn23402; gapfilling)
O2 + 2'-deamino-2'-hydroxyparomamine => H2O2 + 2'-deamino-2'-hydroxy-6'-oxoparomamine (rxn23435; gapfilling)
2-Oxoglutarate + 2'-deamino-2'-hydroxyneamine <=> L-Glutamate + 2'-deamino-2'-hydroxy-6'-oxoparomamine (rxn23406; gapfilling)
ATP + L-Glutamate + ACP <=> ADP + Phosphate + gamma-L-Glutamyl-ACP (rxn15859; conditional)
2-Oxoglutarate + Neamine <=> L-Glutamate + 6'-Dehydro-6'-oxoparomamine (rxn23419; gapfilling)
2-Oxoglutarate + Neomycin C <=> L-Glutamate + 6'''-Deamino-6'''-dehydro-6'''-oxoneomycin C (rxn23443; gapfilling)